Caption: Red-labeled metabolites are identified in Atg7−/− MEFs, blue-labeled metabolites are identified in wild-type MEFs. Orange-labeled metabolites are intersection of these compounds. Metabolite relationships were derived from HMDB and KEGG databases. Solid arrows represent direct metabolic reactions, and dashed arrows represent multiple reactions and indirect connections between two metabolites.
Paper: Metabolomic Analysis of Mouse Embryonic Fibroblast Cells in Response to Autophagy Induced by Acute Starvation. Sensen Shen, et al. Sci Rep. 2016;6:34075. PMC5050436, F5
Pathway figure: Metabolomic Analysis of Mouse Embryonic Fibroblast Cells in Response to Autophagy Induced by Acute Starvation
